cysteine---tRNA ligase
EC 6.1.1.16
Class: Ligases > Forming carbon-oxygen bonds > Ligases forming aminoacyl-tRNA and related compounds
Systematic name: L-cysteine:tRNACys ligase (AMP-forming)
Also called: cysteinyl-tRNA synthetase; cysteinyl-transferRNA synthetase; cysteinyl-transfer ribonucleate synthetase; cysteine translase

Reaction
ATP + L-cysteine + tRNACys = AMP + diphosphate + L-cysteinyl-tRNACys

Reactions in KEGG
ATP + L-Cysteine + tRNA(Cys) <=> AMP + Diphosphate + L-Cysteinyl-tRNA(Cys) (R03650)

Substrates
ATP; L-cysteine; tRNA(Cys)

Products
AMP; diphosphate; L-cysteinyl-tRNA(Cys)

Pathways
Aminoacyl-tRNA biosynthesis (map00970)

Orthologs
cysteinyl-tRNA synthetase, unknown class (cysS1, K01884)
cysteinyl-tRNA synthetase (CARS, cysS, K01883): human CARS2, CARS1; budding yeast CRS1; Arabidopsis SYCO_ARATH, AT3G56300, AT5G38830; E. coli cysS

History
EC 6.1.1.16 created 1972

References
MCCORQUODALE DJ. THE SEPARATION AND PARTIAL PURIFICATION OF AMINOACYL-RNA SYNTHETASES FROM ESCHERICHIA COLI. Biochim Biophys Acta 91:541-8 (1964) PMID:14262440
